Clorazepate dipotassium (JP18/USP)
KEGG drug D00694
Also called: Tranxene (TN)

Properties:
- Formula: C16H10ClN2O3. KOH. K
- Exact mass: 407.9681
- Mol weight: 408.92

Efficacy:
- Antianxiety, Minor tranquilizer

Diseases:
- Anxiety disorders

Pathways of the targets:
- Neuroactive ligand-receptor interaction (hsa04080)
- GABAergic synapse (hsa04727)

Class:
- Neuropsychiatric agent
- DG01914  Anxiolytics, benzodiazepine derivatives

Products:
- CLORAZEPATE DIPOTASSIUM (ANI Pharmaceuticals), CLORAZEPATE DIPOTASSIUM (Apotex Corp.), CLORAZEPATE DIPOTASSIUM (Aurolife Pharma LLC), CLORAZEPATE DIPOTASSIUM (Aurolife Pharma), CLORAZEPATE DIPOTASSIUM (Bryant Ranch Prepack), CLORAZEPATE DIPOTASSIUM (Coupler LLC), CLORAZEPATE DIPOTASSIUM (Coupler LLC), CLORAZEPATE DIPOTASSIUM (Coupler LLC), CLORAZEPATE DIPOTASSIUM (NORTHSTAR RX LLC), CLORAZEPATE DIPOTASSIUM (PD-Rx Pharmaceuticals), CLORAZEPATE DIPOTASSIUM (Taro Pharmaceuticals U.S.A.)

Classification:
- Anatomical Therapeutic Chemical (ATC) classification > N NERVOUS SYSTEM > N05 PSYCHOLEPTICS > N05B ANXIOLYTICS > N05BA Benzodiazepine derivatives > N05BA05 Potassium clorazepate
- USP drug classification > Anticonvulsants > Gamma-aminobutyric Acid (GABA) Augmenting Agents > Benzodiazepines > Clorazepate
- USP drug classification > Anxiolytics > Benzodiazepines > Clorazepate
- Therapeutic category of drugs in Japan > 1  Agents affecting nervous system and sensory organs > 11  Agents affecting central nervous system > 112  Hypnotics and sedatives, anxiolytics > 1124  Benzodiazepins
- Drug groups > Neuropsychiatric agent > DG01914  Anxiolytics, benzodiazepine derivatives > DG01218  Clorazepic acid
- Target-based classification of drugs > Ion channels > Ligand-gated ion channels > GABA (ionotropic) > GABR
- Drugs listed in the Japanese Pharmacopoeia > Chemicals

Comment:
- Benzodiazepine derivative
- Therapeutic category: 1124
- ATC code: N05BA05
- Chemical structure group: DG01218
- Product (DG01218): D00694<JP/US>

Cross-references:
- CAS: 57109-90-7
- PubChem: 7847759
- LigandBox: D00694
- NIKKAJI: J252.840A
